polyhomeotic-like protein 3
KEGG ortholog K11458
Symbol: PHC3, EDR3

Pathways:
* Polycomb repressive complex (map03083)

Functional classification:
* KEGG Orthology (KO) > Brite Hierarchies > Protein families: genetic information processing > Chromosome and associated proteins
* Chromosome and associated proteins > Eukaryotic type > Histone modification proteins > Polycomb repressive complex (PRC) and associated proteins > Canonical PRC1 (PRC1.2/1.4)

Genes in model organisms:
* Homo sapiens (human): PHC3
* Mus musculus (house mouse): Phc3
* Rattus norvegicus (rat): Phc3
* Danio rerio (zebrafish): phc3a

References:
* Levine SS et al. The core of the polycomb repressive complex is compositionally and functionally conserved in flies and humans. Mol Cell Biol 22:6070-8 (2002) PMID:12167701
